Methylglyoxal degradation in Synechococcus elongatus (strain ATCC 33912 / PCC 7942 / FACHB-805) (Anacystis nidulans R2)

Class: Secondary metabolite metabolism

Sub-pathway: (R)-lactate from methylglyoxal
Step 2 of 2: Hydroxyacylglutathione hydrolase, gene gloB (Synpcc7942_1403), UniProt Q31ND6, EC 3.1.2.6
  an S-(2-hydroxyacyl)glutathione + H2O = a 2-hydroxy carboxylate + glutathione + H(+) [RHEA:21864]
  Cofactors: Zn(2+)
  Evidence for the pathway: by sequence model
